Amantadine extended-release capsules for levodopa-induced dyskinesia in patients with Parkinson’s disease
Amantadine extended-release capsules for levodopa-induced dyskinesia in patients with Parkinson’s disease. Vibhash D Sharma, et al. Ther Clin Risk Manag. 2018;14:665-673. PMC5905495, F1

Classic basal ganglia model representing (A) normal condition, (B) Parkinson’s disease, and (C) Parkinson’s disease with LID.Notes: Normally dopaminergic input from SNc facilitates motor movement through excitatory response on direct pathways via D1 receptors and reduces motor movements through inhibitory response on indirect pathways via D2 receptors. Loss of dopaminergic input from SNc influences both direct and indirect pathways. There is underactivity of the direct pathway and overactivity of the indirect pathways, resulting in decreased glutamatergic output from the thalamus, causing hypokinetic movements. Chronic levodopa therapy overstimulates both D1 and D2 receptors, with opposite influence on direct and indirect pathways leading to increased thalamo-cortical glutamatergic output causing LID. Green arrows indicate inhibitory, GABA connections; red arrows, excitatory Glut (glutamatergic) connections.Abbreviations: GABA, γ-aminobutyric acid; GPe, globus pallidus externa; GPi, globus pallidus interna; L-DOPA, levodopa; LID, levodopa-induced dyskinesia; PD, Parkinson’s disease; SNc, substantia nigra pars compacta; SNr, substantia nigra pars reticulata; STN, subthalamic nucleus.

Possible Homo sapiens genes, matched automatically to the figure's text: GYPE, GPI, GNPDA1, EEF1A2, SLC2A1, CORD1
